Ligand: beta-Carotene
Organism: Mus musculus

Receptors in cell-cell communication lists:
1. Rara (Retinoic acid receptor alpha): listed by MEBOCOST; metabolite nuclear receptor
2. Rarb (Retinoic acid receptor beta): listed by MEBOCOST; metabolite nuclear receptor
3. Rarg (Retinoic acid receptor gamma): listed by MEBOCOST; metabolite nuclear receptor